The Ca2+ Channel-targeting Spider Toxin (CST) Family (TC 8.B.6)
============================================================

Transporter Classification Database family. Class 8: Accessory Factors Involved in Transport; subclass 8.B: Ribosomally synthesized protein/peptide toxins/agonists that target channels and carriers. Superfamily: Huwentoxin Superfamily. 12 transport systems.

8.B.6.1.1  Ω-agatoxin IVA
Example: Ω-agatoxin IVA of Agelenopsis aperta (P30288) [Spiders]
Protein: P30288 - Omega-agatoxin-Aa4a - Agelenopsis aperta (North American funnel-web spider) (Agelenopsis gertschi) - Secreted
Structures: 1IVA, 1OAV, 1OAW, 2NDB
PMIDs: 1311418, 7623383, 7773772
Pfam: PF02819

8.B.6.1.2  Mu-agatoxin II (37aas)
Example: Mu-agatoxin II of Agelenopsis aperta (P11058) [Spiders]
Protein: P11058 - Mu-agatoxin-Aa1b - Agelenopsis aperta (North American funnel-web spider) (Agelenopsis gertschi) - Secreted
PMIDs: 2914898, 15066410
Pfam: PF05980

8.B.6.1.3  Mu-agatoxin-Hc1a (Curtatoxin-1) (36aas)
Example: Curtatoxin-1 of Hololena curta (P15967) [Spiders]
Protein: P15967 - Mu-agatoxin-Hc1a - Hololena curta (Funnel-web spider) (Agelena curta) - Secreted
PMIDs: 2298738
Pfam: PF05980

8.B.6.1.4  U10-Ctenitoxin-Co1a of 37 aas (Trachsel et al. 2012).
Example: Ctentitoxin of Ctenus ornatus (Oligoctenus ornatus; brazilian spider) [Animals]
Protein: P85269 - U10-ctenitoxin-Co1a - Ctenus ornatus (Brazilian spider) (Oligoctenus ornatus) - Secreted

8.B.6.1.5  Putative toxin of 148 aas
Example: Putative toxin of Tribolium castaneum (red flour beetle) [Animals]
Protein: D2A1J7 - Putative uncharacterized protein GLEAN_07091 - Tribolium castaneum (Red flour beetle) - 1 TMS

8.B.6.1.6  U3-Agatoxin Ao1h of 69 aas
Example: Agatoxin of Agelena orientalis [Spiders]
Protein: Q5Y4V1 - U3-agatoxin-Ao1h - Agelena orientalis (Funnel-web spider) - 1 TMS - Secreted

8.B.6.1.7  U2-agatoxin Ao1k of 69 aas. Insect active toxin causing rapid but reversible paralysis in crickets. No activity shown in mammals. Does not show effect on mammalian voltage-gated calcium channels.
Example: Agatoxin of Agelena orientalis [Spiders]
Protein: Q5Y4X5 - U2-agatoxin-Ao1k - Agelena orientalis (Funnel-web spider) - 1 TMS - Secreted

8.B.6.1.8  Tachystatin-B1 of 42 aas. Exhibits stronger antimicrobial activity against Gram-positive bacteria (S. aureus (IC50 is 7.4 µg/ml)), fungi (C. albicans (IC50 is 3.0 µg/ml) and P. pastoris (IC50 is 0.1 µg/ml)) than Gram-negative bacteria (E.coli, no inhibition at 100 µg/ml). Binds to chitin. Does not cause hemolysis on sheep erythrocytes. Has no blocking activity on the P-type calcium channel.
Example: Tachystatin of Tachypleus tridentatus (Japanese horseshoe crab) [Animals (crabs)]
Protein: P0C1Z8 - Tachystatin-B1 - Tachypleus tridentatus (Japanese horseshoe crab) - Secreted
Structures: 2DCV

8.B.6.1.9  Delta (δ)-amaurobitoxin-Pl1b of 27 aas and 0 TMSs. Insecticidal toxin. Lethal to lepidopteran larvae. No adverse affect is observed when intracerebroventricularly injected in mice at a dose of 0.2 μg but causes reversible paralysis of legs when injected intracerebroventricularly in mice at a dose of 2.0 μg. Binds to site 4 of insect voltage-gated sodium channel (Nav) and inhibits channel inactivation (Corzo et al. 2000; Corzo et al. 2005).
Example: Amaurobitoxin of Pireneitega luctuosa (Tangled nest spider) (Paracoelotes luctuosus)
Protein: P83257 - Delta-amaurobitoxin-Pl1b - Pireneitega luctuosa (Tangled nest spider) (Paracoelotes luctuosus) - Secreted

8.B.6.2.1  Delta atracotoxin-Hv1a (Versutoxin) (42aas) (NMR structure available (1VTXA)). Antagonist of insect voltage-gated calcium channels (Chong et al., 2007; Khan et al., 2006; Wang et al., 1999) as well as sodium channels (Luch 2010).
Example: Versutoxin of Hadronyche versuta (P13494) [Spiders]
Protein: P13494 - Delta-hexatoxin-Hv1a - Hadronyche versuta (Blue mountains funnel-web spider) (Atrax versutus) - Secreted
Structures: 1VTX
PMIDs: 3355530, 8281423, 7816562, 9028001, 9845331, 11171353, 11874465, 18986214, 9384567
Pfam: PF05353

8.B.6.2.2  Delta hexatoxin-Mg1a; Neurotoxin Magi-4 (105aas). Targets sites 3 and 4 of mammalian Na+ channels; slows inactivation (Yamaji et al., 2009).
Example: Neurotoxin Magi-4 of Macrothele gigas (P83560) [Spiders]
Protein: P83560 - Delta-hexatoxin-Mg1a - Gigathele gigas (Giant Japanese funnel-web spider) (Macrothele gigas) - Secreted
Structures: 2ROO
PMIDs: 12860384, 19592486
Pfam: PF05353

8.B.6.2.3  U17-barytoxin-Tl1a; U17-BATX-Tl1a; Toxin ICK-35 of 114 aas with one N-terminal TMS.
Example: U17-BATX-TI1a of Trittame loki
Protein: W4VS12 - U17-barytoxin-Tl1a - Trittame loki (Brush-footed trapdoor spider) - Secreted